MNXR156071: Enoyl-CoA hydratase (18:4(2E,6Z,9Z,12Z))

Reaction: 3-hydroxy-(6Z,9Z,12Z)-octadecatrienoyl-CoA = (2E,6Z,9Z,12Z)-octadecatetraenoyl-CoA + H2O
Not balanced or not checked.
Compounds:
- 3-hydroxy-(6Z,9Z,12Z)-octadecatrienoyl-CoA (MNXM1091816; biggM:3hod6912coa)
- (2E,6Z,9Z,12Z)-octadecatetraenoyl-CoA (MNXM1092635; biggM:c6912odtte2coa)
- H2O (WATER; mnx:WATER), H2O, charge 0, SMILES [H]O[H]

The same reaction in each source database:
- BiGG ECH184_2E6Z9Z12Z_m (Enoyl-CoA hydratase (18:4(2E,6Z,9Z,12Z))): 3-hydroxy-(6Z,9Z,12Z)-octadecatrienoyl-CoA = H2O H2O + (2E,6Z,9Z,12Z)-octadecatetraenoyl-CoA
- BiGG ECH184_2E6Z9Z12Z_x (Enoyl-CoA hydratase (18:4(2E,6Z,9Z,12Z))): 3-hydroxy-(6Z,9Z,12Z)-octadecatrienoyl-CoA = H2O H2O + (2E,6Z,9Z,12Z)-octadecatetraenoyl-CoA
